Type: protein
Organism: Homo sapiens

Targets:
- [this protein] up-regulates Minus-end directed microtubule movement (phenotype) (indirect). PMID 19773780
- [this protein] up-regulates Plus-end directed sliding movement (phenotype) (indirect). PMID 19773780

Regulator: KIF3A
Identifier: Q9Y496
Protein name: Kinesin-like protein KIF3A